Automatic matches of the figure's words to Homo sapiens gene names (unchecked): MAP3K15, WNK4, KCNA3

Caption: When cells are exposed to osmotic stress, WNK4 Ser575 phosphorylation is increased via the p38MAPK-MK pathway. ASK3 is required for the p38MAPK activation induced by hypotonic stimulation. In case of hypertonic stimulation or hypotonic low-chloride stimulation, other MAP3K would be involved in triggering p38MAPK activation. However the function of Ser575 phosphorylation remains unknown, our results suggest that the p38MAPK-MK pathway might regulate WNK4 in an osmotic stress-dependent manner.
Paper: Osmotic stress induces the phosphorylation of WNK4 Ser575 via the p38MAPK-MK pathway. Junichi Maruyama, et al. Sci Rep. 2016;6:18710. PMC4702109, F7
Pathway figure: Osmotic stress induces the phosphorylation of WNK4 Ser575 via the p38MAPK-MK pathway
